MNXR202094: reaction in the MetaNetX namespace

Reaction: PMF [side 1] + 1-(4Z,7Z,10Z,13Z,16Z,19Z-docosahexaenoyl)-sn-glycero-3-phosphocholine [side 1] = PMF [side 2] + 1-(4Z,7Z,10Z,13Z,16Z,19Z-docosahexaenoyl)-sn-glycero-3-phosphocholine [side 2]
Mass and charge balanced. Transport between compartments.
Compounds:
- PMF (MNXM01; mnx:PMF), H, charge 1, SMILES [H+]
- 1-(4Z,7Z,10Z,13Z,16Z,19Z-docosahexaenoyl)-sn-glycero-3-phosphocholine (MNXM60767; chebi:73873), C30H50NO7P, charge 0, SMILES CC/C=C\C/C=C\C/C=C\C/C=C\C/C=C\C/C=C\CCC(=O)OC[C@@H](O)COP(=O)([O-])OCC[N+](C)(C)C

The same reaction in each source database:
- Rhea 74423: 1-(4Z,7Z,10Z,13Z,16Z,19Z-docosahexaenoyl)-sn-glycero-3-phosphocholine(out) + H(+)(out) = 1-(4Z,7Z,10Z,13Z,16Z,19Z-docosahexaenoyl)-sn-glycero-3-phosphocholine(in) + H(+)(in)
